Organism: Homo sapiens
Type: enzyme
EC: 3.1.3.48
Location: Cytoplasm; cytoskeleton; centrosome
General function: Involved in protein tyrosine phosphatase activity
Specific function: Tyrosine protein phosphatase which functions as a dosage-dependent inducer of mitotic progression. Required for G2/M phases of the cell cycle progression and abscission during cytokinesis in a ECT2-dependent manner. Directly dephosphorylates CDK1 and stimulates its kinase activity. The three isoforms seem to have a different level of activity.
Domains: Rhodanese (PF00581), M-inducer_phosp (PF06617)

Reactions:
Protein tyrosine phosphate + Water = protein tyrosine + Phosphate (experimental data)

Pathways:
Cell cycle (map04110); MAPK signaling pathway (map04010); Progesterone-mediated oocyte maturation (map04914)

Associated metabolites:
Phosphate; Water

Gene Ontology:
Biological process: mitosis; positive regulation of cell proliferation; positive regulation of mitotic cell cycle; cell division; G2/M transition of mitotic cell cycle; protein phosphorylation; female meiosis I; oocyte maturation; positive regulation of cell cycle cytokinesis; positive regulation of protein kinase activity
Cellular component: nucleoplasm; centrosome; spindle pole; cytosol
Component: cell part; intracellular
Function: hydrolase activity, acting on ester bonds; catalytic activity; hydrolase activity; phosphoric ester hydrolase activity; phosphatase activity; phosphoprotein phosphatase activity; protein tyrosine phosphatase activity
Molecular function: protein tyrosine phosphatase activity
Process: protein amino acid dephosphorylation; dephosphorylation; phosphate metabolic process; phosphorus metabolic process; cellular metabolic process; cellular process; m phase; m phase of mitotic cell cycle; cell cycle process; metabolic process; cell cycle phase

References:
PMID 15489334, PMID 11780052, PMID 15311285, PMID 1836978, PMID 1662986, PMID 9188863, PMID 10543950

Protein: M-phase inducer phosphatase 2 (gene CDC25B, UniProt P30305, HMDBP08920, locus 20p13); also called Dual specificity phosphatase Cdc25B